Dictamnine (cpd07546) in ModelSEED biochemistry

formula C12H9NO2, charge 0, mass 199.0; SMILES COc1c2ccccc2nc2occc12; InChIKey WIONIXOBNMDJFJ-UHFFFAOYSA-N

KEGG C10660

Consumed in:
- Dictamnine => Platydesmine (rxn12120)
- Dictamnine => Skimmianine (rxn12121)